ZNF559 (Homo sapiens): relations recorded in Comparative Toxicogenomics Database
This database curates links between chemicals and genes. Its gene-to-gene pairs are inferred by rule, often only because both genes are linked to the same chemical, so the cited papers may not show a direct effect.

ZNF559 has its expression controlled by INS [PMID 28628672].
ZNF559 is affected by 2-methylcholine [PMID 21179406]; 3-isobutyl-1-methyl-7H-xanthine [PMID 28628672]; 5-aza-2'-deoxycytidine [PMID 16367923]; N(alpha)-methyl-L-tryptophan [PMID 31054353]; acrolein [PMID 32699268, 32845096]; aflatoxin M1 [PMID 30928695]; alpha-pinene [PMID 32699268]; atrazine [PMID 22378314]; benzo[a]pyrene [PMID 27901495]; benzo[a]pyrene diol epoxide I [PMID 20018196]; bisphenol A [PMID 29275510]; bisphenol F [PMID 28628672]; copper(II) sulfate [PMID 19549813]; cyclosporin A [PMID 20106945, 25562108]; dexamethasone [PMID 28628672]; ethyl methanesulfonate [PMID 23649840]; fonofos [PMID 22847954]; formaldehyde [PMID 23649840]; indometacin [PMID 28628672]; leflunomide [PMID 28988120]; methyl methanesulfonate [PMID 23649840]; nickel atom [PMID 23195993]; ozone [PMID 32699268, 32845096]; parathion [PMID 22847954]; quercetin [PMID 21632981].
ZNF559 is affected by rofecoxib [PMID 17070997]; temozolomide [PMID 31758290]; terbufos [PMID 22847954]; testosterone [PMID 33359661]; urethane [PMID 28818685]; valproic acid [PMID 23179753]; volatile organic compound [PMID 32699268].